Prodigiosin biosynthesis (SABIO-RK pathway)

1. ATP + L-Proline <-> Diphosphate + AMP + L-Prolyl-[pcp]
2. H2O + Dodecanoyl-[acyl-carrier protein] <-> Holo-[acyl-carrier protein] + Dodecanoate
   dodecanoyl-[acyl-carrier-protein] hydrolase (EC 3.1.2.21): Umbellularia californica FATB1 (Q41635)
3. FAD + L-Prolyl-[pcp] <-> FADH2 + 2-Pyrroline-2-carboxyl-[pcp]